MNXR160003: O-antigen group O:50 polymerase yielding a very long O antigen chain length (100 repeat units)

Reaction: Periplasmic O antigen group O:50 polysaccharide with a very long chain length (100 repeat units) (MNXM1092360) + 99 undecaprenyl diphosphate (MNXM1364680) = 100 Cytoplasmic O antigen group O:18 repeat unit on undecaprenyl diphosphate carrier (MNXM1094357)
Not balanced or not checked.

The same reaction in each source database:
- BiGG OA50PVL (O-antigen group O:50 polymerase yielding a very long O antigen chain length (100 repeat units)): 99 Undecaprenyl diphosphate + Periplasmic O antigen group O:50 polysaccharide with a very long chain length (100 repeat units) = 100 Cytoplasmic O antigen group O:18 repeat unit on undecaprenyl diphosphate carrier
